Equation: pseudopaline + NAD(+) + H2O = (2S)-2-amino-4-{[(1S)-1-carboxy-2-(1H-imidazol-4-yl)ethyl]amino}butanoate + 2-oxoglutarate + NADH + H(+)
Left side:
- pseudopaline [pseudopaline(2−)]: CHEBI:143198; formula C15H20N4O8, charge -2; SMILES O=C([O-])CCC([NH2+][C@@H](CC[NH2+][C@@H](Cc1c[nH]cn1)C(=O)[O-])C(=O)[O-])C(=O)[O-]
- NAD(+) [NAD(1−)]: CHEBI:57540; formula C21H26N7O14P2, charge -1; SMILES NC(=O)c1ccc[n+]([C@@H]2O[C@H](COP(=O)([O-])OP(=O)([O-])OC[C@H]3O[C@@H](n4cnc5c(N)ncnc54)[C@H](O)[C@@H]3O)[C@@H](O)[C@H]2O)c1
- H2O [water]: CHEBI:15377; formula H2O, charge 0; SMILES O
Right side:
- (2S)-2-amino-4-{[(1S)-1-carboxy-2-(1H-imidazol-4-yl)ethyl]amino}butanoate [N-[(3S)-3-amino-3-carboxypropyl]-L-histidine dizwitterion]: CHEBI:143196; formula C10H16N4O4, charge 0; SMILES [NH3+][C@@H](CC[NH2+][C@@H](Cc1c[nH]cn1)C(=O)[O-])C(=O)[O-]
- 2-oxoglutarate [2-oxoglutarate(2−)]: CHEBI:16810; formula C5H4O5, charge -2; SMILES O=C([O-])CCC(=O)C(=O)[O-]
- NADH [NADH(2−)]: CHEBI:57945; formula C21H27N7O14P2, charge -2; SMILES NC(=O)C1=CN([C@@H]2O[C@H](COP(=O)([O-])OP(=O)([O-])OC[C@H]3O[C@@H](n4cnc5c(N)ncnc54)[C@H](O)[C@@H]3O)[C@@H](O)[C@H]2O)C=CC1
- H(+) [hydron]: CHEBI:15378; formula H, charge 1; SMILES [H+]
Reaction SMILES (left to right): O=C([O-])CCC([NH2+][C@@H](CC[NH2+][C@@H](CC1=CNC=N1)C(=O)[O-])C(=O)[O-])C(=O)[O-].NC(=O)C1=CC=C[N+]([C@@H]2O[C@H](COP(=O)([O-])OP(=O)([O-])OC[C@H]3O[C@@H](N4C=NC5=C4N=CN=C5N)[C@H](O)[C@@H]3O)[C@@H](O)[C@H]2O)=C1.[H]O[H]>>[NH3+][C@@H](CC[NH2+][C@@H](CC1=CNC=N1)C(=O)[O-])C(=O)[O-].O=C([O-])CCC(=O)C(=O)[O-].NC(=O)C1=CN([C@@H]2O[C@H](COP(=O)([O-])OP(=O)([O-])OC[C@H]3O[C@@H](N4C=NC5=C4N=CN=C5N)[C@H](O)[C@@H]3O)[C@@H](O)[C@H]2O)C=CC1.[H+]
Status: approved, chemically balanced.

Enzymes curated in Swiss-Prot (2 proteins, 2 organisms):
- Pseudomonas aeruginosa (strain ATCC 15692 / DSM 22644 / CIP 104116 / JCM 14847 / LMG 12228 / 1C / PRS 101 / PAO1): cntM (Q9HUX5; physiological direction right-to-left; experimental; PMID:29618515)
- Pseudomonas aeruginosa (strain UCBPP-PA14): cntM (A0A0H2ZH12; physiological direction right-to-left; experimental; PMID:29214991)

Literature: PMID:29618515, PMID:29214991

Enzyme classification: EC 1.5.1.58, Oxidoreductases; Acting on the CH-NH group of donors; With NAD(+) or NADP(+) as acceptor
Rhea entry RHEA:59788.
